# Flavoprotein
Organism: Homo sapiens
Source: UniProt keyword, keyword

Members (123):
ACAD10, ACAD11, ACAD8, ACAD9, ACADL, ACADM, ACADS, ACADSB, ACADVL, ACOX1, ACOX2, ACOX3, ACOXL, AGPS, AIFM1, AIFM2, AIFM3, AOX1, CHDH, COQ6, CRY1, CRY2, CYB5R1, CYB5R2, CYB5R3, CYB5R4, CYB5RL, CYBB, D2HGDH, DAO, DDO, DHCR24, DHODH, DLD, DMGDH, DPYD, DUOX1, DUOX2, DUS1L, DUS2, DUS3L, DUS4L, ERO1A, ERO1B, ETFA, ETFDH, FDXR, FLAD1, FMO1, FMO2
FMO3, FMO4, FMO5, FMO6P, FOXRED1, FOXRED2, GCDH, GFER, GPD2, GSR, HAO1, HAO2, IL4I1, IVD, IYD, KDM1A, KDM1B, KMO, L2HGDH, LDHD, MAOA, MAOB, MICAL1, MICAL2, MICAL3, MMACHC, MTHFR, MTO1, MTRR, NDOR1, NDUFA10, NDUFA9, NDUFV1, NOS1, NOS2, NOS3, NOX1, NOX5, NQO1, NQO2, OSGIN1, OSGIN2, PAOX, PCYOX1, PCYOX1L, PIPOX, PNPO, POR, PPCDC, PPOX
PRODH, PRODH2, PYROXD1, PYROXD2, QSOX1, QSOX2, RETSAT, RFK, RNLS, SARDH, SDHA, SMOX, SQLE, SQOR, STEAP1, STEAP2, STEAP3, STEAP4, TKFC, TXNRD1, TXNRD2, TXNRD3, XDH